tryptoquialanine biosynthesis

Organisms with evidence: Penicillium aethiopicum
Source: MetaCyc
The source copy stores no step order; order and directions below are inferred from shared metabolites.

Reaction steps:
1. 2-aminoisobutyrate + ATP + a soluble [acyl-carrier protein] => a 2-aminoisobutanoyl-[acp] + AMP + diphosphate (EC 6.2.1.-; RXN-16584)
   enzyme: 2-aminobutyrate-ACP ligase [Penicillium aethiopicum], encoded by TqaB (F1CWD6)
   follows step 4
2. fumiquinazoline F + NAD(P)H + 2 H+ + oxygen => fumiquinazoline F-indoline-3'-ol + NAD(P)+ + H2O (EC 1.14.13.-; RXN-16583)
   enzyme: fumiquinazoline F monooxygenase [Penicillium aethiopicum], encoded by TqaH (F1CWE3)
3. a 2-aminoisobutanoyl-[acp] + fumiquinazoline F-indoline-3'-ol + ATP + H2O => a fumiquinazoline F-indoline-3'-ol-2'-2-aminoisobutanoyl-[acp] + AMP + diphosphate + 3 H+ (EC 6.3.2.-; RXN-16585)
   enzyme: fumiquinazoline F-indoline-2'-2-aminobutyryl-3'-ol synthetase [Penicillium aethiopicum], encoded by TqaB (F1CWD6)
   follows step 1
4. a fumiquinazoline F-indoline-3'-ol-2'-2-aminoisobutanoyl-[acp] => 15,15-dimethyl-2-epi-fumiquinazoline A + a soluble [acyl-carrier protein] (RXN-16586)
   no enzyme is linked to this step in the database
5. 15,15-dimethyl-2-epi-fumiquinazoline A + NADPH + H+ + oxygen => (2R)-3-[(9S, 9aR)-9-hydroxy-2,2-dimethyl-3-oxo-1H, 2H, 3H, 9H, 9aH-imidazolidino[1,2-a] indol-9-yl]-2-(2-acetyl-4-oxo-3,4-dihydroquinazolin-3-yl) propanoate + NADP+ + ammonia (EC 1.14.13.-; RXN-16587)
   enzyme: 15-dimethyl-2-epi-fumiquinazoline A oxidase [Penicillium aethiopicum], encoded by TqaG (F1CWE2)
6. (2R)-3-[(9S, 9aR)-9-hydroxy-2,2-dimethyl-3-oxo-1H, 2H, 3H, 9H, 9aH-imidazolidino[1,2-a] indol-9-yl]-2-(2-acetyl-4-oxo-3,4-dihydroquinazolin-3-yl) propanoate => deoxynortryptoquialanone + H2O (EC 3.1.1.-; RXN-16588; spontaneous)
   enzyme: deoxynortryptoquialanone lactonohydrolase [Penicillium aethiopicum], encoded by TqaI (F1CWE5)
7. deoxynortryptoquialanone + NADPH + H+ + oxygen => tryptoquialanone + NADP+ + H2O (EC 1.14.13.-; RXN-16589)
   enzyme: deoxynortryptoquialanone monooxygenase [Penicillium aethiopicum], encoded by TqaE (F1CWD7)
8. tryptoquialanone + NADPH + H+ => tryptoquialanol + NADP+ (EC 1.1.1.-; RXN-16590)
   enzyme: tryptoquialanone dehydrogenase [Penicillium aethiopicum], encoded by TqaC (F1CWD4)
9. tryptoquialanol + acetyl-CoA => tryptoquialanine + coenzyme A (EC 2.3.1.-; RXN-16591)
   enzyme: tryptoquialanol O-acetyltransferase [Penicillium aethiopicum], encoded by TqaD (F1CWD5)

Genes (7): TqaB, TqaH, TqaG, TqaI, TqaE, TqaC, TqaD

Identifier: PWY-7660
Pathway class: Alkaloid Biosynthesis
Expected taxonomic range: Fungi
